MNXR186228: reaction in the MetaNetX namespace

Reaction: beta-staphylobilin (MNXM1100785) + formaldehyde (MNXM1364673) + Fe(2+) (MNXM1370983) + 5 Acceptor (MNXM8975) + 4 H2O (WATER) = 5 a reduced two electron carrier (MNXM36) + 4 O2 (MNXM735438) + Heme (MNXM78362)
Not balanced or not checked.
Compounds:
- beta-staphylobilin (MNXM1100785; metacycM:CPD-15535), C33H32N4O7, charge -2, SMILES C=CC1=C(/C=C2/NC(=O)C(C=C)=C2C)NC(C(=O)C2=C(C)C(CCC(=O)[O-])=C(/C=C3/NC(=O)C(C)=C3CCC(=O)[O-])N2)=C1C
- formaldehyde (MNXM1364673; chebi:16842), CH2O, charge 0, SMILES [H]C([H])=O
- Fe(2+) (MNXM1370983; chebi:29033), Fe, charge 2, SMILES [Fe+2]
- Acceptor (MNXM8975; keggC:C00028)
- H2O (WATER; mnx:WATER), H2O, charge 0, SMILES [H]O[H]
- a reduced two electron carrier (MNXM36; metacycM:Donor-H2), H4*, charge 0, SMILES [H][*]([H])([H])[H]
- O2 (MNXM735438; chebi:15379), O2, charge 0, SMILES O=O
- Heme (MNXM78362; seedM:cpd00028), C34H30FeN4O4, charge -2, SMILES C=CC1=C(C)C2=N/C1=C\C1=C(C)C(CCC(=O)[O-])=C3/C=C4\N=C(/C=C5/C(C)=C(C=C)/C(=C/2)N5[Fe]N13)C(C)=C4CCC(=O)[O-]

The same reaction in each source database:
- ModelSEED rxn45308: 4 O2 + Heme + 2 H+ + 5 Donor-H2 = 4 H2O + Formaldehyde + Fe+2 + 5 Acceptor + 10-oxo-beta-bilirubin
